Bacillus subtilis 168: enzymatic reactions outside pathways, EC 3.2

Source: BsubCyc

Reactions:
- an N-acetyl-β-D-hexosaminide + H2O => an N-acetyl-β-D-hexosamine + an alcohol (EC 3.2.1.52; 3.2.1.52-RXN)
   enzyme: N-acetylglucosaminidase, encoded by nagZ (BSU01660)
- a levan + n H2O => n fructooligosaccharide (EC 3.2.1.65; 3.2.1.65-RXN)
   enzyme: endolevanase, encoded by levB (BSU34460)
   enzyme: levanase, encoded by sacC (BSU27030)
- a (1→4)-β-D-xylan + n H2O => n (1->4)-β-D-xylan oligosaccharide (EC 3.2.1.8; 3.2.1.8-RXN)
   enzyme: endo-1,4-beta-xylanase, encoded by xynA (BSU18840)
   enzyme: endo-1,4-beta-xylanase (xylanase D), encoded by xynD (BSU18160)
- starch + n H2O => n α-maltose (EC 3.2.1.133; 3.2.1.133-RXN)
   enzyme: glucan 1,4-alpha-maltohydrolase, encoded by mdxD (BSU34620)
- a glycopeptide-D-mannosyl-N4-(N-acetyl-D-glucosaminyl)2-asparagine + H2O => N-acetyl-D-glucosamine-asparagine + a glycopeptide-D-mannosyl-N4-N-acetyl-D-glucosamine (EC 3.2.1.96; 3.2.1.96-RXN)
   enzyme: exported N-acetylglucosaminidase (major autolysin) (CWBP90), encoded by lytD (BSU35780)
- a β-D-galactoside + H2O => a non galactosylated galactose acceptor + β-D-galactose (EC 3.2.1.23; 3.2.1.23-RXN)
   enzyme: arabinogalactan type I oligomer exo-hydrolase (beta-galactosidase, lactase), encoded by ganA (BSU34130)
- a ring-opened 7-methylguanine in DNA + H2O => 2,6-diamino-4-hydroxy-5-(N-methyl)formamidopyrimidine + an apurinic site within DNA (EC 3.2.2.23; 3.2.2.23-RXN)
   enzyme: formamidopyrimidine-DNA glycosidase, encoded by mutM (BSU29080)
- sucrose + H2O => α-D-glucose + β-D-fructofuranose (EC 3.2.1.26; RXN-1461)
   enzyme: sucrase-6-phosphate hydrolase, encoded by sacA (BSU38040)
- a (1->4)-β-D-xylan oligosaccharide + n H2O => n β-D-xylopyranose (EC 3.2.1.37; 3.2.1.37-RXN)
   enzyme: xylan beta-1,4-xylosidase, encoded by xynB (BSU17580)
- a β-D-fructofuranoside + H2O => a β-D-fructofuranoside + β-D-fructofuranose (EC 3.2.1.26; RXN-9985)
   enzyme: sucrase-6-phosphate hydrolase, encoded by sacA (BSU38040)
- a β-D-glucan with a C3-substituted glucose + H2O => a β-D glucan + a β-D glucan (EC 3.2.1.6; 3.2.1.6-RXN)
   enzyme: endo-beta-1,3-1,4 glucanase, encoded by bglS (BSU39070)
- a (1→4)-α-D-glucan + n H2O => n (1→4)-α-D-glucan (EC 3.2.1.1; ALPHA-AMYL-RXN)
   enzyme: alpha-amylase, encoded by amyE (BSU03040)
- a mannan + n H2O => n β-(1,4)-mannan oligosaccharide (EC 3.2.1.78; 3.2.1.78-RXN)
   enzyme: exported mannan endo-1,4-beta-mannosidase, encoded by gmuG (BSU05880)
- salicin 6-phosphate + H2O => β-D-glucose 6-phosphate + salicyl alcohol (EC 3.2.1.86; RXN0-5297)
   enzyme: 6-phospho-beta-glucosidase, encoded by licH (BSU38560)
   enzyme: aryl-6-phospho-beta-glucosidase, encoded by bglA (BSU40110)
- chitosan + n H2O => n chitosan fragment (EC 3.2.1.132; 3.2.1.132-RXN)
   enzyme: chitosanase, encoded by csn (BSU26890)
- H2O + O-[-2-acetamido-3-O-(D-1-carboxyethyl)-2-deoxy-beta-D-glucopyranosyl]-2-deoxy-D-glucose => N-acetylmuramate + N-acetyl-D-glucosamine (EC 3.2.1.92; 3.2.1.92-RXN)
   enzyme: N-acetylmuramidase, encoded by cwlT (BSU04970); evidence: experimental, PMID 18305117
- a pectate + H2O => D-galactopyranuronate + a pectate (EC 3.2.1.67; GALACTURAN-14-ALPHA-GALACTURONIDASE-RXN)
   enzyme: α-galacturonidase, encoded by lplD (BSU07130); evidence: experimental, PMID 23416295
- 3'-ketolactose + H2O => 3-keto-β-D-galactose + β-D-glucose (EC 3.2.1.23; KETOLACTOSE-RXN)
   enzyme: arabinogalactan type I oligomer exo-hydrolase (beta-galactosidase, lactase), encoded by ganA (BSU34130)
- a β-D glucoside + H2O => a non glucosylated D-glucose acceptor + β-D-glucose (EC 3.2.1.21; 3.2.1.21-RXN)
   enzyme: aryl-phospho-beta-d-glucosidase, encoded by bglC (BSU03410), bglH (BSU39260)
   enzyme: mannoside-phospho-beta-d-glucosidase, encoded by gmuD (BSU05840)
- an alkylated DNA + H2O => a deoxyribonucleic acid + an alkylated nucleobase (EC 3.2.2.21; 3.2.2.21-RXN)
   enzyme: DNA-3-methyladenine glycosylase, encoded by alkA (BSU01800)
- a large-branched glucan + n H2O => n long-linear α-D-glucan (EC 3.2.1.41; RXN-1824)
   enzyme: pullulanase, encoded by amyX (BSU29930)
- a (1,5)-α-L-arabinan + n H2O => n α-L-arabinofuranose (EC 3.2.1.55; 3.2.1.55-RXN)
   enzyme: α-L-arabinofuranosidas, encoded by xsa (BSU28510); evidence: experimental, PMID 18757805. Note: Kinetic experiments at 37 degrees C with p-nitrophenyl-α-L-arabinofuranoside gave an apparent K(m) of 0.421 mM and V(max) of 311 U/mg [PMID 18757805].
   enzyme: α-L-arabinofuranosidase, encoded by abfA (BSU28720); evidence: experimental, PMID 18757805. Note: Kinetic experiments at 37 degrees C with p-nitrophenyl-α-L-arabinofuranoside gave an apparent K(m) of 0.498 mM and V(max) of 317 U/mg [PMID 18757805].
- lichenan + n H2O => n short glucan (EC 3.2.1.73; 3.2.1.73-RXN)
   enzyme: endo-beta-1,3-1,4 glucanase, encoded by bglS (BSU39070)
- arbutin-6-phosphate + H2O => β-D-glucose 6-phosphate + benzene-1,4-diol (EC 3.2.1.86; RXN0-5295)
   enzyme: 6-phospho-beta-glucosidase, encoded by licH (BSU38560)
   enzyme: aryl-6-phospho-beta-glucosidase, encoded by bglA (BSU40110)
- β-isomaltose + H2O => α-D-glucose + D-glucopyranose (EC 3.2.1.10; 3.2.1.10-RXN)
   enzyme: oligo-1,4-1,6-alpha-glucosidase (sucrase-maltase-isomaltase), encoded by malL (BSU34560)
   enzyme: putative oligo-1,6-glucosidase, encoded by yugT (BSU31290)
- a type I plant arabinogalactan + n H2O => n galactotetraose (EC 3.2.1.89; 3.2.1.89-RXN)
   enzyme: arabinogalactan endo-1,4-β-galactosidase, encoded by ganB (BSU34120); evidence: experimental, PMID 823153
- β-D-cellobiose 6'-phosphate + H2O => β-D-glucose + β-D-glucose 6-phosphate (EC 3.2.1.86; 6-PHOSPHO-BETA-GLUCOSIDASE-RXN)
   enzyme: aryl-6-phospho-beta-glucosidase, encoded by bglA (BSU40110)
   enzyme: 6-phospho-beta-glucosidase, encoded by licH (BSU38560)
- a (1→4)-α-D-glucan + n H2O => a (1→4)-α-D-glucan + maltohexaose (EC 3.2.1.1; RXN0-5181)
   enzyme: alpha-amylase, encoded by amyE (BSU03040)
- α-maltose 6'-phosphate + H2O => D-glucopyranose + D-glucopyranose 6-phosphate (EC 3.2.1.122; MALTOSE-6-PHOSPHATE-GLUCOSIDASE-RXN)
   enzyme: 6-phospho-alpha-glucosidase, encoded by malA (BSU08180)
- an L-arabinan + n H2O => n (1,5)-α-L-arabinan (EC 3.2.1.99; 3.2.1.99-RXN)
   enzyme: arabinan-endo 1,5-α-L-arabinase, encoded by abnA (BSU28810); evidence: experimental, PMID 15556708. Note: The Km for linear arabinan was 5.9 mg/ml [PMID 15556708].
   enzyme: arabinan endo-1,5-alpha-L-arabinosidase, encoded by abnB (BSU39330)
- a long-linear α-D-glucan + n H2O => a linear malto-oligosaccharide (EC 3.2.1; RXN-1825)
   enzyme: alpha-amylase, encoded by amyE (BSU03040)
- starch + n H2O => a large-branched glucan (EC 3.2.1.1; RXN-1823)
   enzyme: alpha-amylase, encoded by amyE (BSU03040)
- N-acetyl-β-D-glucosamine(anhydrous)-N-acetylmuramate + H2O => N-acetyl-β-D-glucosamine + 1,6-anhydro-N-acetyl-β-muramate (EC 3.2.1.52; RXN0-5226)
   enzyme: N-acetylglucosaminidase, encoded by nagZ (BSU01660)
- a glucuronoxylan + n H2O => n glucuronoxylan oligosaccharide (EC 3.2.1.136; RXN-12344)
   enzyme: glucuronoxylan endo-1,4-β-xylanase, encoded by xynC (BSU18150); evidence: experimental, PMID 17028274
- cellulose + n H2O => n cellodextrin (EC 3.2.1.4; RXN-2043)
   enzyme: putative endoglucanase, encoded by yhfE (BSU10200)
   enzyme: putative endo-1,4-beta-glucanase, encoded by ysdC (BSU28820)
   enzyme: endo-1,4-beta-glucanase, encoded by eglS (BSU18130)
- a uracil in DNA + H2O <=> an apyrimidinic site in DNA + uracil (EC 3.2.2.27; RXN0-2584)
   enzyme: uracil-DNA glycosylase, encoded by ung (BSU37970)
